Cinnavalininate
KEGG compound C05640
Also called: Cinnabarinic acid

## Properties
* Formula: C14H8N2O6
* Exact mass: 300.0382
* Mol weight: 300.22

## Reactions
* 2 3-Hydroxyanthranilate + 4 Oxygen <=> Cinnavalininate + 2 Superoxide + 2 Hydrogen peroxide + 2 H+ (R02670, EC 1.11.1.21, 1.11.1.6)

## Pathways
* Tryptophan metabolism (map00380)
* Metabolic pathways (map01100)

## Cross-references
* CAS: 606-59-7
* PubChem: 7951
* ChEBI: 3715
* J-GLOBAL: J21.374H
